MIR5590 (Homo sapiens): relations recorded in Comparative Toxicogenomics Database

MIR5590 is affected by chenodeoxycholic acid [PMID 27174168].